A mathematical model (Rattus norvegicus; Homo sapiens)

Compartments: Astrocytes (size 1) BTO:0000099; Capillaries (size 1) BTO:0002045; Extracellular space (size 1) GO:0005615; Neurons (size 1) BTO:0000938

Species
- NAg [Astrocytes]: initial 13.36; fixed; CHEBI:29101. Sodium
- GLCg [Astrocytes]: initial 0.1656; fixed; CHEBI:17234. Glucose
- G6Pg [Astrocytes]: initial 0.7326; fixed; CHEBI:4170. Glucose-6-P
- F6Pg [Astrocytes]: initial 0.1116; fixed; CHEBI:57579. Fructose-6-P
- GAPg [Astrocytes]: initial 0.0698; fixed; CHEBI:17138. Glyceraldehyde-3-P
- PEPg [Astrocytes]: initial 0.0254; fixed; CHEBI:44897. Phosphoenolpyruvate
- PYRg [Astrocytes]: initial 0.1711; fixed; CHEBI:15361. Pyruvate
- LACg [Astrocytes]: initial 0.4651; fixed; CHEBI:422. Lactate
- NADHg [Astrocytes]: initial 0.0445; fixed; CHEBI:16908. Nicotinamide adenine dinucleotide reduced
- ATPg [Astrocytes]: initial 2.24; fixed; CHEBI:15422. Adenosine triphosphate
- PCrg [Astrocytes]: initial 4.6817; fixed; CHEBI:17287. Phosphocreatine
- O2g [Astrocytes]: initial 0.1589; fixed; CHEBI:26689. Oxygen
- GLYg [Astrocytes]: initial 2.5; fixed; CHEBI:28087. Glycogen
- GLUg [Astrocytes]: initial 0; fixed; CHEBI:18237. Glutamate
- NADg [Astrocytes]: initial 0.1755; fixed; CHEBI:15846. Nicotinamide adenine dinucleotide oxidized
- ADPg [Astrocytes]: initial 0.13071; fixed; CHEBI:16761. Adenosine diphosphate
- CRg [Astrocytes]: initial 0.3183; fixed; CHEBI:16919. Creatine
- NADH_g_tot [Astrocytes]: initial 0.22; fixed; CHEBI:16908. Nicotinamide adenine dinucleotide reduced
- PCrg_tot [Astrocytes]: initial 5; fixed; CHEBI:17287. Phosphocreatine
- AMPg [Astrocytes]: initial 0.00829046; fixed; CHEBI:16027. Adenosine monophosphate
- O2c [Capillaries]: initial 7.4201; fixed; CHEBI:26689. Oxygen
- GLCc [Capillaries]: initial 4.6401; fixed; CHEBI:17234. Glucose
- LACc [Capillaries]: initial 0.3251; fixed; CHEBI:422. Lactate
- CO2c [Capillaries]: initial 2.12; fixed; CHEBI:16526. Carbon dioxide
- GLCe [Extracellular space]: initial 0.3339; fixed; CHEBI:17234. Glucose
- LACe [Extracellular space]: initial 0.3986; fixed; CHEBI:422. Lactate
- GLUe [Extracellular space]: initial 0; fixed; CHEBI:18237. Glutamate
- NAe [Extracellular space]: initial 150; fixed; CHEBI:29101. Sodium
- O2a [Extracellular space]: initial 8.34; fixed; CHEBI:26689. Oxygen
- CO2a [Extracellular space]: initial 1.2; fixed; CHEBI:16526. Carbon dioxide
- GLCa [Extracellular space]: initial 4.8; fixed; CHEBI:17234. Glucose
- LACa [Extracellular space]: initial 0.313; fixed; CHEBI:422. Lactate
- NAn [Neurons]: initial 15.533; fixed; CHEBI:29101. Sodium
- GLCn [Neurons]: initial 0.2633; fixed; CHEBI:17234. Glucose
- G6Pn [Neurons]: initial 0.7275; fixed; CHEBI:4170. Glucose-6-P
- F6Pn [Neurons]: initial 0.1091; fixed; CHEBI:57579. Fructose-6-P
- GAPn [Neurons]: initial 0.0418; fixed; CHEBI:17138. Glyceraldehyde-3-P
- PEPn [Neurons]: initial 0.0037; fixed; CHEBI:18021. Phosphoenolpyruvate
- PYRn [Neurons]: initial 0.0388; fixed; CHEBI:15361. Pyruvate
- LACn [Neurons]: initial 0.3856; fixed; CHEBI:422. Lactate
- NADHn [Neurons]: initial 0.0319; fixed; CHEBI:16908. Nicotinamide adenine dinucleotide reduced
- ATPn [Neurons]: initial 2.2592; fixed; CHEBI:15422. Adenosine triphosphate
- PCrn [Neurons]: initial 4.2529; fixed; CHEBI:17287. Posphocreatine
- O2n [Neurons]: initial 0.0975; fixed; CHEBI:26689. Oxygen
- GLUn [Neurons]: initial 3; fixed; CHEBI:18237. Glutamate
- ADPn [Neurons]: initial 0.113592; fixed; CHEBI:16761. Adenosine diphosphate
- CRn [Neurons]: initial 0.7471; fixed; CHEBI:16919. Creatine
- NADn [Neurons]: initial 0.1881; fixed; CHEBI:15846. Nicotinamide adenine dinucleotide oxidized
- NADH_n_tot [Neurons]: initial 0.22; fixed; CHEBI:16908. Nicotinamide adenine dinucleotide reduced
- PCrn_tot [Neurons]: initial 5; fixed; CHEBI:17287. Phosphocreatine
- AMPn [Neurons]: initial 0.00620802; fixed; CHEBI:16027. Adenosine monophosphate

Rules and equations
- V_en_GLC = Vm_en_GLC * (GLCe / (GLCe + Km_en_GLC) - GLCn / (GLCn + Km_en_GLC))
- Vn_hk = Vmax_n_hk * ATPn * GLCn / (GLCn + Km_GLC) * (1 - 1 / (1 + exp((-aG6P_inh_hk) * 1 * (G6Pn - G6P_inh_hk))))
- Vn_pgi = Vmaxf_n_pgi * G6Pn / (G6Pn + Km_G6P) - Vmaxr_n_pgi * F6Pn / (F6Pn + Km_F6P_pgi)
- NADg = NADH_g_tot - NADHg
- ADPg = ATPg / 2 * (-qak + (qak^2 + 4 * qak * (ATPtot / ATPg - 1))^(1 / 2))
- CRg = PCrg_tot - PCrg
- AMPg = ATPtot - (ATPg + ADPg)
- Vg_ck = kfg_ck * PCrg * ADPg - krg_ck * CRg * ATPg
- ADPn = ATPn / 2 * (-qak + (qak^2 + 4 * qak * (ATPtot / ATPn - 1))^(1 / 2))
- CRn = PCrn_tot - PCrn
- NADn = NADH_n_tot - NADHn
- AMPn = ATPtot - (ATPn + ADPn)
- u_n = qak^2 + 4 * qak * (ATPtot / ATPn - 1)
- u_g = qak^2 + 4 * qak * (ATPtot / ATPg - 1)
- dAMP_dATPn = qak / 2 + qak * ATPtot / (ATPn * u_n^(1 / 2)) - (1 + 0.5 * u_n^(1 / 2))
- dAMP_dATPg = qak / 2 + qak * ATPtot / (ATPg * u_g^(1 / 2)) - (1 + 0.5 * u_g^(1 / 2))
- Vn_leak_Na = Sm_n / Vn * gn_NA / F * (RT / F * ln(NAe / NAn) - Vm)
- Vn_pump = Sm_n / Vn * kpump * ATPn * NAn * (1 + ATPn / Km_pump)^(-1)
- Vn_pfk = kn_pfk * ATPn * F6Pn / (F6Pn + Km_F6P_pfk) * (1 + (ATPn / Ki_ATP)^nH)^(-1)
- Vn_pgk = kn_pgk * GAPn * ADPn * NADn / NADHn
- Vn_pk = kn_pk * PEPn * ADPn
- Vn_ldh = kfn_ldh * PYRn * NADHn - krn_ldh * LACn * NADn
- Vn_mito = Vmax_n_mito * O2n / (O2n + Km_O2) * ADPn / (ADPn + Km_ADP) * PYRn / (PYRn + Km_PYR) * (1 - 1 / (1 + exp((-aATP_mito) * 1 * (ATPn / ADPn - 1 * rATP_mito))))
- Vne_LAC = Vmax_ne_LAC * (LACn / (LACn + Km_ne_LAC) - LACe / (LACe + Km_ne_LAC))
- Vn_ATPase = Vmax_n_ATPase * ATPn / (ATPn + 0.001)
- Vge_LAC = Vmax_ge_LAC * (LACg / (LACg + Km_ge_LAC) - LACe / (LACe + Km_ge_LAC))
- Vn_ck = kfn_ck * PCrn * ADPn - krn_ck * CRn * ATPn
- Vcn_O2 = PScapn / Vn * (Ko2 * (HbOP / O2c - 1)^((-1) / nh_O2_Vcn_O2) - O2n)
- Vg_leak_Na = Sm_g / Vg * gg_NA / F * (RT / F * ln(NAe / NAg) - Vm)
- Vg_pump = Sm_g / Vg * kpump * ATPg * NAg * (1 + ATPg / Km_pump)^(-1)
- Veg_GLC = KO1 * Vm_eg_GLC * (GLCe / (GLCe + Km_eg_GLC) - GLCg / (GLCg + Km_eg_GLC))
- Vcg_GLC = Vm_cg_GLC * (GLCc / (GLCc + Km_cg_GLC) - GLCg / (GLCg + Km_cg_GLC))
- Vg_hk = Vmax_g_hk * ATPg * GLCg / (GLCg + Km_GLC) * (1 - 1 / (1 + exp((-aG6P_inh_hk) * 1 * (G6Pg - G6P_inh_hk))))
- Vg_pgi = Vmaxf_g_pgi * G6Pg / (G6Pg + Km_G6P) - Vmaxr_g_pgi * F6Pg / (F6Pg + Km_F6P_pgi)
- Vg_pfk = kg_pfk * ATPg * F6Pg / (F6Pg + Km_F6P_pfk) * (1 + (ATPg / Ki_ATP)^nH)^(-1)
- Vg_pgk = kg_pgk * GAPg * ADPg * NADg / NADHg
- Vg_pk = kg_pk * PEPg * ADPg
- Vg_ldh = kfg_ldh * PYRg * NADHg - krg_ldh * LACg * NADg
- Vg_mito = Vmax_g_mito * O2g / (O2g + Km_O2) * ADPg / (ADPg + Km_ADP) * PYRg / (PYRg + Km_PYR) * (1 - 1 / (1 + exp(1 * (-aATP_mito) * (ATPg / ADPg - 1 * rATP_mito))))
- Vgc_LAC = Vmax_gc_LAC * (LACg / (LACg + Km_gc_LAC) - LACc / (LACc + Km_gc_LAC))
- Vg_ATPase = Vmax_g_ATPase * ATPg / (ATPg + 0.001)
- Vcg_O2 = PScapg / Vg * (Ko2 * (HbOP / O2c - 1)^((-1) / nh_O2_model_parameters) - O2g)
- Vce_GLC = Vm_ce_GLC * (GLCc / (GLCc + Km_ce_GLC) - GLCe / (GLCe + Km_ce_GLC))
- Vec_LAC = Vm_ec_LAC * (LACe / (LACe + Km_ec_LAC) - LACc / (LACc + Km_ec_LAC))
- Vnc_CO2 = 3 * Vn_mito
- Vgc_CO2 = 3 * Vg_mito
- Vg_gs = Vmax_g_gs * GLUg / (GLUg + Km_GLU) * ATPg / (ATPg + Km_ATP)
- Veg_GLU = Vmax_eg_GLU * GLUe / (GLUe + Km_GLU)
- Vg_glys = Vmax_glys * G6Pg / (G6Pg + Km_G6P_glys) * (1 - 1 / (1 + exp((-aGLY_inh) * 1 * (GLYg - GLY_inh))))
- Fin_t = CBF0_Fin_t + stim * CBF0_Fin_t * deltaf * 1 / (1 + exp(1 * (-sr) * (time - (to + t1 - 3)))) - stim * CBF0_Fin_t * deltaf * 1 / (1 + exp(1 * (-sr) * (time - (to + tend + t1 + 3))))
- Vc_O2 = 2 * Fin_t / Vc * (O2a - O2c)
- Vc_GLC = 2 * Fin_t / Vc * (GLCa - GLCc)
- Vc_LAC = 2 * Fin_t / Vc * (LACa - LACc)
- Vc_CO2 = 2 * Fin_t / Vc * (CO2c - CO2a)
- Fout_t = CBF0_model_parameters * ((Vv / Vv0)^2 + tv * (Vv / Vv0)^(-0.5) * Fin_t / Vv0) / (1 + CBF0_model_parameters * tv * (Vv / Vv0)^(-0.5) * 1 / Vv0)
- BOLD = Vv0 * ((k1 + k2) * (1 - dHb / dHb0) - (k2 + k3) * (1 - Vv / Vv0))
- unitpulseSB = {1 if time >= to and time <= to + tend; otherwise 0}
- v_stim = stim * (v1_n + v2_n * (time - to) / t_n_stim * exp(-(time - to) * unitpulseSB / t_n_stim)) * unitpulseSB
- Vn_stim = v_stim
- Vn_stim_GLU = Vn_stim * R_GLU_NA * KO2 * GLUn / (GLUn + Km_GLU)
- unitstepSB = {1 if time - (tend + to) >= 0; otherwise 0}
- unitstepSB2 = {1 if time - (tend_GLY + to + to_GLY) >= 0; otherwise 0}
- deltaVt_GLY = 1 + stim * delta_GLY * KO3 * 1 / (1 + exp(1 * (-sr_GLY) * (time - (to + to_GLY)))) * (1 - unitstepSB2)
- Vg_glyp = Vmax_glyp * GLYg / (GLYg + Km_GLY) * deltaVt_GLY
- d(NAg)/dt = Vg_leak_Na + 3 * Veg_GLU - 3 * Vg_pump
- d(GLCg)/dt = Vcg_GLC + Veg_GLC - Vg_hk
- d(G6Pg)/dt = Vg_hk + Vg_glyp - (Vg_pgi + Vg_glys)
- d(F6Pg)/dt = Vg_pgi - Vg_pfk
- d(GAPg)/dt = 2 * Vg_pfk - Vg_pgk
- d(PEPg)/dt = Vg_pgk - Vg_pk
- d(PYRg)/dt = Vg_pk - (Vg_ldh + Vg_mito)
- d(LACg)/dt = Vg_ldh - (Vge_LAC + Vgc_LAC)
- d(NADHg)/dt = Vg_pgk - (Vg_ldh + Vg_mito)
- d(ATPg)/dt = (Vg_pgk + Vg_pk + nOP * Vg_mito + Vg_ck - (Vg_hk + Vg_pfk + Vg_ATPase + Vg_pump + Vg_gs)) * (1 - dAMP_dATPg)^(-1)
- d(PCrg)/dt = -Vg_ck
- d(O2g)/dt = Vcg_O2 - NAero * Vg_mito
- d(GLYg)/dt = Vg_glys - Vg_glyp
- d(GLUg)/dt = Veg_GLU - Vg_gs
- d(O2c)/dt = Vc_O2 - (Vcn_O2 * 1 / Rcn + Vcg_O2 * 1 / Rcg)
- d(GLCc)/dt = Vc_GLC - (Vce_GLC * 1 / Rce + Vcg_GLC * 1 / Rcg)
- d(LACc)/dt = Vc_LAC + Vec_LAC * 1 / Rce + Vgc_LAC * 1 / Rcg
- d(CO2c)/dt = Vnc_CO2 * 1 / Rcn + Vgc_CO2 * 1 / Rcg - Vc_CO2
- d(GLCe)/dt = Vce_GLC - (Veg_GLC * 1 / Reg + V_en_GLC * 1 / Ren)
- d(LACe)/dt = Vne_LAC * 1 / Ren + Vge_LAC * 1 / Reg - Vec_LAC
- d(GLUe)/dt = Vn_stim_GLU * 1 / Ren - Veg_GLU * 1 / Reg
- d(NAn)/dt = Vn_leak_Na + Vn_stim - 3 * Vn_pump
- d(GLCn)/dt = V_en_GLC - Vn_hk
- d(G6Pn)/dt = Vn_hk - Vn_pgi
- d(F6Pn)/dt = Vn_pgi - Vn_pfk
- d(GAPn)/dt = 2 * Vn_pfk - Vn_pgk
- d(PEPn)/dt = Vn_pgk - Vn_pk
- d(PYRn)/dt = Vn_pk - (Vn_ldh + Vn_mito)
- d(LACn)/dt = Vn_ldh - Vne_LAC
- d(NADHn)/dt = Vn_pgk - (Vn_ldh + Vn_mito)
- d(ATPn)/dt = (Vn_pgk + Vn_pk + nOP * Vn_mito + Vn_ck - (Vn_hk + Vn_pfk + Vn_ATPase + Vn_pump)) * (1 - dAMP_dATPn)^(-1)
- d(PCrn)/dt = -Vn_ck
- d(O2n)/dt = Vcn_O2 - NAero * Vn_mito
- d(GLUn)/dt = Vg_gs * 1 / Rng - Vn_stim_GLU
- d(Vv)/dt = Fin_t - Fout_t
- d(dHb)/dt = Fin_t * (O2a - O2c) - Fout_t * dHb / Vv

Parameters
Vv = 0.0237; dHb = 0.0218; gn_NA = 0.0039; Km_en_GLC = 5.32; Vm_en_GLC = 0.50417; Vmax_n_hk = 0.0513; Vmaxf_n_pgi = 0.5; Vmaxr_n_pgi = 0.45; kn_pfk = 0.55783; kn_pgk = 0.4287; kn_pk = 28.6; kfn_ldh = 5.3
krn_ldh = 0.1046; Vmax_n_mito = 0.05557; Vmax_ne_LAC = 0.1978; Km_ne_LAC = 0.09314; Vmax_n_ATPase = 0.04889; krn_ck = 0.015; kfn_ck = 0.0524681; nh_O2_Vcn_O2 (nh_O2) = 2.7; PScapn = 0.2202; gg_NA = 0.00325; Km_eg_GLC = 3.53; Vm_eg_GLC = 0.038089
Km_cg_GLC = 9.92; Vm_cg_GLC = 0.0098394; Vmax_g_hk = 0.050461; Vmaxf_g_pgi = 0.5; Vmaxr_g_pgi = 0.45; kg_pfk = 0.403; kg_pgk = 0.2514; kg_pk = 2.73; kfg_ldh = 6.2613; krg_ldh = 0.54682; Vmax_g_mito = 0.008454; Vmax_ge_LAC = 0.086124
Km_ge_LAC = 0.22163; Vmax_gc_LAC = 0.00021856; Km_gc_LAC = 0.12862; Vmax_g_ATPase = 0.035657; krg_ck = 0.02073; kfg_ck = 0.0243; PScapg = 0.2457; Km_ce_GLC = 8.4568; Vm_ce_GLC = 0.0489; Km_ec_LAC = 0.764818; Vm_ec_LAC = 0.0325; Vmax_g_gs = 0.3
Vmax_eg_GLU = 0.0208; Vmax_glys = 0.0001528; Km_G6P_glys = 0.5; Vmax_glyp = 4.922e-05; Km_GLY = 1; CBF0_Fin_t (CBF0) = 0.012; Km_PYR = 0.0632; Km_ATP = 0.01532; Ki_ATP = 0.7595; Km_ADP = 0.00107; Km_O2 = 0.0029658; Km_GLC = 0.105
Km_GLU = 0.05; Km_G6P = 0.5; Km_F6P_pgi = 0.06; Km_F6P_pfk = 0.18; Km_pump = 0.4243; nh_O2_model_parameters (nh_O2_2) = 2.7; Ko2 = 0.089733; kpump = 3.17e-07; ATPtot = 2.379; nH = 4; nOP = 15; NAero = 3
Rng = 1.8; Reg = 0.8; Ren = 0.444444; Rcn = 0.01222; Rcg = 0.022; Rce = 0.0275; Sm_n = 40500; Vm = -70; RT = 2.57734e+06; F = 96500; Vn = 0.45; G6P_inh_hk = 0.6
aG6P_inh_hk = 20; rATP_mito = 20; aATP_mito = 5; HbOP = 8.6; Sm_g = 10500; Vg = 0.25; KO1 = 1; Vc = 0.0055; R_GLU_NA = 0.075; KO2 = 1; KO3 = 1; GLY_inh = 4.2
aGLY_inh = 20; CBF0_model_parameters (CBF0_2) = 0.012; Vv0 = 0.0236; tv = 35; qak = 0.92; k1 = 2.22; k2 = 0.46; k3 = 0.43; dHb0 = 0.064; stim = 1; to = 200; tend = 300
v1_n = 0.041; v2_n = 2.55; t_n_stim = 2; sr = 4.59186; t1 = 2; delta_GLY = 62; deltaf = 0.42; tend_GLY = 440; to_GLY = 83; sr_GLY = 4

This is Cloutier2009 - Brain Energy Metabolism (BioModels BIOMD0000000554).

Organism: Rattus norvegicus; Homo sapiens
Publication: PMID 19396534
Annotated as: GO:0006091

Cloutier2009 - Brain Energy Metabolism
This model was taken from the CellML repository and automatically converted to SBML. Following the submission the parameters are manually encoded and annotated as spices and global quantities by BioModels curators.
The original model was:
Cloutier M, Bolger FB, Lowry JP, Wellstead P. (2009) - version=1.0
The original CellML model was created by:
Catherine Lloyd
The University of Auckland
This model is described in the article:
An integrative dynamic model of brain energy metabolism using in vivo neurochemical measurements.
Cloutier M, Bolger FB, Lowry JP, Wellstead P.
J Comput Neurosci 2009 Dec; 27(3): 391-414
Abstract:
An integrative, systems approach to the modelling of brain energy metabolism is presented. Mechanisms such as glutamate cycling between neurons and astrocytes and glycogen storage in astrocytes have been implemented. A unique feature of the model is its calibration using in vivo data of brain glucose and lactate from freely moving rats under various stimuli. The model has been used to perform simulated perturbation experiments that show that glycogen breakdown in astrocytes is significantly activated during sensory (tail pinch) stimulation. This mechanism provides an additional input of energy substrate during high consumption phases. By way of validation, data from the perfusion of 50 microM propranolol in the rat brain was compared with the model outputs. Propranolol affects the glucose dynamics during stimulation, and this was accurately reproduced in the model by a reduction in the glycogen breakdown in astrocytes. The model's predictive capacity was verified by using data from a sensory stimulation (restraint) that was not used for model calibration. Finally, a sensitivity analysis was conducted on the model parameters, this showed that the control of energy metabolism and transport processes are critical in the metabolic behaviour of cerebral tissue.